enviPath rule N-(dichloromethyl)sulfanylaniline derivative + N-(dichloro-fluoromethyl)sulfanylaniline derivative > Aminobenzene derivative + Dichloromethylsulfide derivative + Aminobenzene derivative + Dichloro-fluoromethylsulfide derivative: [Cl:10][C:9]([Cl:11])([#1,#9:12])[#16;X2:2]-[#7:1]-[c:8]1[c:3][c:4][c:5][c:6][c:7]1>>[#7:1]-[c:8]1[c:3][c:4][c:5][c:6][c:7]1.[#16;X2:2][C:9]([Cl:11])([Cl:10])[#1,#9:12]

[Cl:10][C:9]([Cl:11])([#1,#9:12])[#16;X2:2]-[#7:1]-[c:8]1[c:3][c:4][c:5][c:6][c:7]1
[#7:1]-[c:8]1[c:3][c:4][c:5][c:6][c:7]1.[#16;X2:2][C:9]([Cl:11])([Cl:10])[#1,#9:12]